A drug

[Properties]
Formula: C18H22ClNO. HCl
Exact mass: 339.1157
Mol weight: 340.2873

[Efficacy]
Antiallergic, H1 receptor antagonist

[Targets]
HRH1

[Pathways of the targets]
Calcium signaling pathway (hsa04020)
Neuroactive ligand-receptor interaction (hsa04080)

[Interactions]
Drug interaction

[Class]
Anti-allergic agent
DG01557  Histamine receptor antagonist
DG01482  Histamine receptor H1 antagonist

This drug is Chlorphenoxamine hydrochloride.
KEGG drug D07684
Also called: Allergex (TN)

[Classification]
Anatomical Therapeutic Chemical (ATC) classification > D DERMATOLOGICALS > D04 ANTIPRURITICS, INCL. ANTIHISTAMINES, ANESTHETICS, ETC. > D04A ANTIPRURITICS, INCL. ANTIHISTAMINES, ANESTHETICS, ETC. > D04AA Antihistamines for topical use > D04AA34 Chlorphenoxamine
Anatomical Therapeutic Chemical (ATC) classification > R RESPIRATORY SYSTEM > R06 ANTIHISTAMINES FOR SYSTEMIC USE > R06A ANTIHISTAMINES FOR SYSTEMIC USE > R06AA Aminoalkyl ethers > R06AA06 Chlorphenoxamine
Drug groups > Anti-allergic agent > DG01557  Histamine receptor antagonist > DG01482  Histamine receptor H1 antagonist > DG00391  Chlorphenoxamine
Target-based classification of drugs > G Protein-coupled receptors > Rhodopsin family > Histamine > HRH1

[Comment]
Diphenhydramine derivative
ATC code: D04AA34 R06AA06
Chemical structure group: DG00391

[Cross-references]
CAS: 562-09-4
PubChem: 51091985
LigandBox: D07684
